MNXR170616: reaction in the MetaNetX namespace

Reaction: 1,2-dihexadecanoyl-sn-glycero-3-phospho-(1D-myo-inositol-4,5-bisphosphate) (MNXM146751) + H(+) (MNXM1) + ADP (MNXM40333) = 1,2-dihexadecanoyl-sn-glycero-3-phospho-(1D-myo-inositol-5-phosphate) (MNXM146752) + ATP (MNXM3)
Mass and charge balanced.
Compounds:
- 1,2-dihexadecanoyl-sn-glycero-3-phospho-(1D-myo-inositol-4,5-bisphosphate) (MNXM146751; chebi:83423), C41H76O19P3, charge -5, SMILES CCCCCCCCCCCCCCCC(=O)OC[C@H](COP(=O)([O-])O[C@@H]1[C@H](O)[C@H](O)[C@@H](OP(=O)([O-])[O-])[C@H](OP(=O)([O-])[O-])[C@H]1O)OC(=O)CCCCCCCCCCCCCCC
- H(+) (MNXM1; mnx:PROTON), H, charge 1, SMILES [H+]
- ADP (MNXM40333; chebi:456216), C10H12N5O10P2, charge -3, SMILES NC1=NC=NC2=C1N=CN2[C@@H]1O[C@H](COP(=O)([O-])OP(=O)([O-])[O-])[C@@H](O)[C@H]1O
- 1,2-dihexadecanoyl-sn-glycero-3-phospho-(1D-myo-inositol-5-phosphate) (MNXM146752; chebi:84968), C41H77O16P2, charge -3, SMILES CCCCCCCCCCCCCCCC(=O)OC[C@H](COP(=O)([O-])O[C@H]1[C@H](O)[C@@H](OP(=O)([O-])[O-])[C@H](O)[C@@H](O)[C@H]1O)OC(=O)CCCCCCCCCCCCCCC
- ATP (MNXM3; chebi:30616), C10H12N5O13P3, charge -4, SMILES NC1=NC=NC2=C1N=CN2[C@@H]1O[C@H](COP(=O)([O-])OP(=O)([O-])OP(=O)([O-])[O-])[C@@H](O)[C@H]1O

The same reaction in each source database:
- Rhea 55992: 1,2-dihexadecanoyl-sn-glycero-3-phospho-(1D-myo-inositol-5-phosphate) + ATP = 1,2-dihexadecanoyl-sn-glycero-3-phospho-(1D-myo-inositol-4,5-bisphosphate) + ADP + H(+)
